Possible Homo sapiens genes, matched automatically to the figure's text: PRKACA, PRKACB, PRKAR1B, MID2, PRKAR1A, PRKAR2B, PRKAR2A, RIMS1, PRKACG

Caption: The cell wall integrity (CWI) signaling pathway. Cell wall damage is sensed (wave arrows) at the plasma membrane through cell-surface proteins that stimulate nucleotide exchange on Rho1 and activation of Pkc1. The main role of activated Pkc1 is to trigger the MAPK module (Bck1, Mkk1/Mkk2 and Slt2). Once phosphorylated, the MAPK Slt2 activates two different transcription factors, SBF (Swi4/Swi6) and Rlm1. Cell wall damage caused by Congo red (CR) is sensed mainly through Mid2 to activate the CWI pathway; Zymolyase (Zym) mediated cell wall stress requires Hkr1 sensor and elements of the Sho1 branch of the high-osmolarity glycerol (HOG) pathway to activate Rho1; Caspofungin (Cas) is sensed through Wsc1 leading to the activation of the CWI pathway and parallel inhibition of protein kinase A (PKA) signaling (solid lines) Modulatory mechanisms of CWI signaling are represented with broken lines. Rlm1 elicits transcriptional positive feedback loops on the expression of RLM1 and SLT2. In contrast, attenuation of the CWI pathway requires negative retrophosphorylation feedback loops mediated by Slt2 on Rom2 and Mkk1/2 and the Rlm1-dependent transcriptional induction of the Slt2 phosphatases Ptp2 and Msg5. In addition, other Slt2 phosphatases like Ptp3, Sdp1 and Ptc1 and ubiquitination of Pkc1 by Ubp3 also contribute to attenuate the induction of CWI pathway. Arrows and T symbols represent activation (positive) and inhibitory (negative) events, respectively.
Paper: The CWI Pathway: Regulation of the Transcriptional Adaptive Response to Cell Wall Stress in Yeast. Ana Belén Sanz, et al. J Fungi (Basel). 2018 Mar;4(1):1. PMC5872304, Figure 1
Pathway figure: Cell wall integrity (CWI) signaling pathway
